Regulated entity: GOLGA2
Type: protein
Organism: Homo sapiens
Identifier: Q08379
Protein name: Golgin subfamily A member 2

Curated causal relations that act on it:
GOLGB1 (Golgin subfamily B member 1) up-regulates the activity of GOLGA2 by binding.
  Evidence (PMID 23555793; Homo sapiens): The "cis-golgin tether" is one of the most well-characterized golgin tether complexes. It is composed of the COPI vesicle-associated golgin giantin linked to Golgi membrane-associated GM130 via p115. GM130 is in turn linked to GRASP65 via a PDZ-like domain. GRASP65 is anchored to the Golgi membrane through N-terminal myristoylation as well as through binding to other Golgi proteins [10]. Together, these proteins appear to mediate vesicle tethering at the cis-Golgi membrane.

RAB1A (Ras-related protein Rab-1A) up-regulates the activity of GOLGA2 by relocalization.
  Evidence (PMID 11285137; Rattus norvegicus): Here, we demonstrate that the cis ‐Golgi tethering protein GM130, complexed with GRASP65 and other proteins, forms a novel Rab1 effector complex that interacts with activated Rab1‐GTP in a p115‐independent manner and is required for coat protein II vesicle targeting/fusion with the cis ‐Golgi

CDK1 (Cyclin-dependent kinase 1) down-regulates GOLGA2 by phosphorylation at Ser37 (REYQQRNsPGVPTGA).
  Evidence (PMID 9753325; Homo sapiens): Cdc2 kinase directly phosphorylates the cis-golgi matrix protein gm130 and is required for golgi fragmentation in mitosis. Mitotic fragmentation of the golgi apparatus can be largely explained by disruption of the interaction between gm130 and the vesicle-docking protein p115. Here we identify a single serine (ser-25) in gm130 as the key phosphorylated target and cdc2 as the responsible kinase